Curated chemical-gene interactions, Comparative Toxicogenomics Database
Organism: Homo sapiens

The compound results in increased expression of protein:
- CASP1, IL1B, IL20, NLRP3 (PMID 33217525)
- CYBB, NCF1 (PMID 33577942)
- HSPA5, PPP1R15A (PMID 25577197)
- NFE2L1 (PMID 35367319)
- SLC7A11 (PMID 35772596)
- TP53 (PMID 19744505)

The compound results in increased expression of mRNA:
- ATF3, BCL2L11, BID, DDIT3, PMAIP1, PPP1R15A (PMID 21844328)
- CYBB, NCF1 (PMID 33577942)
- IL4 (PMID 12112629)

The compound results in increased phosphorylation of protein:
- MAPK1, MAPK3 (PMID 17090621)
- BECN1 (PMID 35772596)

The compound results in increased activity of protein:
- CASP8, CASP9 (PMID 33577942)
- CASP3 (PMID 25577197)

The compound affects the localization of protein:
- CLDN1, CLDN3, CLDN4 (PMID 19013514)

The compound results in decreased phosphorylation of protein:
- AKT1, MTOR (PMID 29604266)

The compound results in decreased activity of protein:
- CAT, GSR (PMID 33577942)

The compound results in decreased expression of mRNA:
- CLK1 (PMID 27913847)
- IFNG (PMID 12112629)

The compound results in decreased expression of protein:
- SQSTM1 (PMID 29604266)
- TJP1 (PMID 19013514)

The compound results in increased secretion of protein:
- CTSB (PMID 33217525)

The compound results in decreased secretion of protein:
- IFNG (PMID 12112629)

The compound affects the secretion of protein:
- IL4 (PMID 12112629)

The compound results in increased degradation of protein:
- OCLN (PMID 19013514)

The compound results in increased splicing of mRNA:
- XBP1 (PMID 21844328)

Interactions in context:
- Acetylcysteine inhibits the reaction [the compound results in decreased phosphorylation of AKT1 protein] (PMID 29604266)
- ATG5 protein affects the reaction [the compound results in increased expression of and results in increased cleavage of GSDMD protein] (PMID 33217525)
- ATG5 protein affects the reaction [the compound results in increased expression of IL1B protein] (PMID 33217525)
- the compound promotes the reaction [BECN1 protein modified form binds to SLC7A11 protein] (PMID 35772596)
- 3-methyladenine inhibits the reaction [the compound results in increased expression of CASP1 protein] (PMID 33217525)
- CA 074 methyl ester inhibits the reaction [the compound results in increased expression of CASP1 protein] (PMID 33217525)
- N-(1,2,3,5,6,7-hexahydro-S-indacen-4-ylcarbamoyl)-4-(2-hydroxy-2-propanyl)-2-furansulfonamide inhibits the reaction [the compound results in increased expression of CASP1 protein] (PMID 33217525)
- diphenyleneiodonium inhibits the reaction [the compound results in increased activity of CASP3 protein] (PMID 33577942)
- diphenyleneiodonium inhibits the reaction [the compound results in increased activity of CASP8 protein] (PMID 33577942)
- diphenyleneiodonium inhibits the reaction [the compound results in increased activity of CASP9 protein] (PMID 33577942)
- CAT protein results in decreased susceptibility to the compound (PMID 17090621)
- diphenyleneiodonium inhibits the reaction [the compound results in decreased activity of CAT protein] (PMID 33577942)
- 3-methyladenine inhibits the reaction [the compound results in increased secretion of CTSB protein] (PMID 33217525)
- CA 074 methyl ester inhibits the reaction [the compound results in increased secretion of CTSB protein] (PMID 33217525)
- the compound inhibits the reaction [IL1B protein results in increased expression of CXCL8 protein] (PMID 18308354)
- N-acetyl-tyrosyl-valyl-alanyl-aspartyl chloromethyl ketone inhibits the reaction [the compound results in increased expression of and results in increased cleavage of GSDMD protein] (PMID 33217525)
- the compound results in increased expression of and results in increased cleavage of GSDMD protein (PMID 33217525)
- diphenyleneiodonium inhibits the reaction [the compound results in decreased activity of GSR protein] (PMID 33577942)
- [the compound results in decreased abundance of Glutathione] which results in decreased secretion of IFNG protein (PMID 18214930)
- [the compound results in decreased abundance of Glutathione] which results in decreased secretion of IL10 protein (PMID 18214930)
- [the compound results in decreased abundance of Glutathione] which results in decreased secretion of IL13 protein (PMID 18214930)
- 3-methyladenine inhibits the reaction [the compound results in increased expression of IL18 protein] (PMID 33217525)
- 3-methyladenine inhibits the reaction [the compound results in increased expression of IL1B protein] (PMID 33217525)
- CA 074 methyl ester inhibits the reaction [the compound results in increased expression of IL1B protein] (PMID 33217525)
- N-(1,2,3,5,6,7-hexahydro-S-indacen-4-ylcarbamoyl)-4-(2-hydroxy-2-propanyl)-2-furansulfonamide inhibits the reaction [the compound results in increased expression of IL1B protein] (PMID 33217525)
- N-acetyl-tyrosyl-valyl-alanyl-aspartyl chloromethyl ketone inhibits the reaction [the compound results in increased expression of IL1B protein] (PMID 33217525)
- [the compound results in decreased abundance of Glutathione] which results in decreased secretion of IL4 protein (PMID 18214930)
- 1,2-Dihydroxybenzene-3,5-Disulfonic Acid Disodium Salt inhibits the reaction [the compound results in increased phosphorylation of MAPK1 protein] (PMID 17090621)
- 1,2-Dihydroxybenzene-3,5-Disulfonic Acid Disodium Salt inhibits the reaction [the compound results in increased phosphorylation of MAPK3 protein] (PMID 17090621)
- Acetylcysteine inhibits the reaction [the compound results in decreased phosphorylation of MTOR protein] (PMID 29604266)
- NFE2L1 protein affects the susceptibility to the compound (PMID 35367319)
- 3-methyladenine inhibits the reaction [the compound results in increased expression of NLRP3 protein] (PMID 33217525)
- N-(1,2,3,5,6,7-hexahydro-S-indacen-4-ylcarbamoyl)-4-(2-hydroxy-2-propanyl)-2-furansulfonamide inhibits the reaction [the compound results in increased expression of NLRP3 protein] (PMID 33217525)
- 1,10-phenanthroline inhibits the reaction [the compound results in increased degradation of OCLN protein] (PMID 19013514)
- Zinc Sulfate inhibits the reaction [the compound results in increased degradation of OCLN protein] (PMID 19013514)
- SOD1 protein results in decreased susceptibility to the compound (PMID 17090621)
- Acetylcysteine inhibits the reaction [the compound results in decreased expression of SQSTM1 protein] (PMID 29604266)

Effects on cell and tissue processes:
- diphenyleneiodonium inhibits the reaction [the compound results in increased apoptotic process], in HEK293 Cells (PMID 33577942)
- the compound results in increased apoptotic process, in HEK293 Cells (PMID 33577942)
- diphenyleneiodonium inhibits the reaction [[the compound results in increased ATP metabolic process] which results in increased abundance of Adenosine Triphosphate], in HEK293 Cells (PMID 33577942)
- the compound results in increased ATP metabolic process, in HEK293 Cells (PMID 33577942)
- [the compound results in increased ATP metabolic process] which results in increased abundance of Adenosine Triphosphate, in HEK293 Cells (PMID 33577942)
- 3-methyladenine inhibits the reaction [the compound results in increased cell death], in Hep G2 Cells (PMID 29604266)
- Acetylcysteine inhibits the reaction [the compound results in increased cell death], in Hep G2 Cells (PMID 29604266)
- [the compound co-treated with RSL3 compound] results in increased cell death, in HEK293 Cells (PMID 35772596)
- [the compound co-treated with RSL3 compound] results in increased cell death, in Kidney Tubules, Proximal, Cell Line, Transformed (PMID 35772596)
- the compound results in increased cell death, in Caco-2 Cells (PMID 27913847)
- the compound results in increased cell death, in HEK293 Cells (PMID 27913847)
- the compound results in increased cell death, in Hep G2 Cells (PMID 27913847, 29604266)
- the compound results in increased cell death, in HL-60 Cells (PMID 27913847)
- Sirolimus promotes the reaction [the compound results in increased cell death], in Hep G2 Cells (PMID 29604266)
- the compound results in decreased cell population proliferation, in Caco-2 Cells (PMID 27913847)
- Deferoxamine inhibits the reaction [RSL3 compound promotes the reaction [the compound results in decreased cellular metabolic process]], in Kidney Tubules, Proximal, Cell Line, Transformed (PMID 35772596)
- Deferoxamine inhibits the reaction [RSL3 compound promotes the reaction [the compound results in decreased cellular metabolic process]], in HEK293 Cells (PMID 35772596)
- diphenyleneiodonium inhibits the reaction [the compound results in decreased cellular metabolic process], in HEK293 Cells (PMID 33577942)
- dorsomorphin inhibits the reaction [the compound results in decreased cellular metabolic process], in Kidney Tubules, Proximal, Cell Line, Transformed (PMID 35772596)
- dorsomorphin inhibits the reaction [the compound results in decreased cellular metabolic process], in HEK293 Cells (PMID 35772596)
- ferrostatin-1 inhibits the reaction [RSL3 compound promotes the reaction [the compound results in decreased cellular metabolic process]], in Kidney Tubules, Proximal, Cell Line, Transformed (PMID 35772596)
- ferrostatin-1 inhibits the reaction [RSL3 compound promotes the reaction [the compound results in decreased cellular metabolic process]], in HEK293 Cells (PMID 35772596)
- liproxstatin-1 inhibits the reaction [RSL3 compound promotes the reaction [the compound results in decreased cellular metabolic process]], in Kidney Tubules, Proximal, Cell Line, Transformed (PMID 35772596)
- liproxstatin-1 inhibits the reaction [RSL3 compound promotes the reaction [the compound results in decreased cellular metabolic process]], in HEK293 Cells (PMID 35772596)
- [NFE2L1 protein affects the susceptibility to the compound] which affects cellular metabolic process, in HEK293 Cells (PMID 35367319)
- the compound results in decreased cellular metabolic process, in HEK293 Cells (PMID 33577942, 35772596)
- the compound results in decreased cellular metabolic process, in Kidney Tubules, Proximal, Cell Line, Transformed (PMID 35772596)
- RSL3 compound promotes the reaction [the compound results in decreased cellular metabolic process], in Kidney Tubules, Proximal, Cell Line, Transformed (PMID 35772596)
- RSL3 compound promotes the reaction [the compound results in decreased cellular metabolic process], in HEK293 Cells (PMID 35772596)
- the compound affects cysteine metabolic process, in HEK293 Cells (PMID 35772596)
- the compound affects cysteine metabolic process, in Kidney Tubules, Proximal, Cell Line, Transformed (PMID 35772596)
- [the compound affects cysteine metabolic process] which results in decreased abundance of Cysteine, in HEK293 Cells (PMID 35772596)
- [the compound affects cysteine metabolic process] which results in decreased abundance of Cysteine, in Kidney Tubules, Proximal, Cell Line, Transformed (PMID 35772596)
- diphenyleneiodonium inhibits the reaction [[the compound affects glutathione metabolic process] which results in decreased abundance of Glutathione], in HEK293 Cells, Intracellular Space (PMID 33577942)
- diphenyleneiodonium inhibits the reaction [[the compound affects glutathione metabolic process] which results in increased abundance of Glutathione Disulfide], in HEK293 Cells, Intracellular Space (PMID 33577942)
- dorsomorphin inhibits the reaction [[the compound affects glutathione metabolic process] which results in decreased abundance of Glutathione], in Kidney Tubules, Proximal, Cell Line, Transformed (PMID 35772596)
- dorsomorphin inhibits the reaction [[the compound affects glutathione metabolic process] which results in decreased abundance of Glutathione], in HEK293 Cells (PMID 35772596)
- the compound affects glutathione metabolic process, in HEK293 Cells, Intracellular Space (PMID 33577942)
- the compound affects glutathione metabolic process, in HEK293 Cells (PMID 35772596)
- the compound affects glutathione metabolic process, in Kidney Tubules, Proximal, Cell Line, Transformed (PMID 35772596)
- [the compound affects glutathione metabolic process] which results in decreased abundance of Glutathione, in HEK293 Cells, Intracellular Space (PMID 33577942)
- [the compound affects glutathione metabolic process] which results in decreased abundance of Glutathione, in HEK293 Cells (PMID 35772596)
- [the compound affects glutathione metabolic process] which results in decreased abundance of Glutathione, in Kidney Tubules, Proximal, Cell Line, Transformed (PMID 35772596)
- [the compound affects glutathione metabolic process] which results in increased abundance of Glutathione Disulfide, in HEK293 Cells, Intracellular Space (PMID 33577942)
- diphenyleneiodonium inhibits the reaction [the compound results in decreased glutathione peroxidase activity], in HEK293 Cells (PMID 33577942)
- the compound results in decreased glutathione peroxidase activity, in HEK293 Cells (PMID 33577942)
- [the compound co-treated with RSL3 compound] affects iron ion homeostasis, in Kidney Tubules, Proximal, Cell Line, Transformed (PMID 35772596)
- [the compound co-treated with RSL3 compound] affects iron ion homeostasis, in HEK293 Cells (PMID 35772596)
- [[the compound co-treated with RSL3 compound] affects iron ion homeostasis] which results in increased abundance of Iron, in Kidney Tubules, Proximal, Cell Line, Transformed (PMID 35772596)
- [[the compound co-treated with RSL3 compound] affects iron ion homeostasis] which results in increased abundance of Iron, in HEK293 Cells (PMID 35772596)
- dorsomorphin inhibits the reaction [[the compound affects L-cystine transport] which results in decreased import of Cystine], in Kidney Tubules, Proximal, Cell Line, Transformed (PMID 35772596)
- dorsomorphin inhibits the reaction [[the compound affects L-cystine transport] which results in decreased import of Cystine], in HEK293 Cells (PMID 35772596)
- the compound affects L-cystine transport, in HEK293 Cells (PMID 35772596)
- the compound affects L-cystine transport, in Kidney Tubules, Proximal, Cell Line, Transformed (PMID 35772596)
- [the compound affects L-cystine transport] which results in decreased import of Cystine, in HEK293 Cells (PMID 35772596)
- [the compound affects L-cystine transport] which results in decreased import of Cystine, in Kidney Tubules, Proximal, Cell Line, Transformed (PMID 35772596)
- the compound affects lipid oxidation, in Kidney Tubules, Proximal, Cell Line, Transformed (PMID 35772596)
- the compound affects lipid oxidation, in HEK293 Cells (PMID 35772596)
- [the compound affects lipid oxidation] which results in increased abundance of Lipid Peroxides, in Kidney Tubules, Proximal, Cell Line, Transformed (PMID 35772596)
- [the compound affects lipid oxidation] which results in increased abundance of Lipid Peroxides, in HEK293 Cells (PMID 35772596)
- [the compound co-treated with RSL3 compound] affects lipid oxidation, in Kidney Tubules, Proximal, Cell Line, Transformed (PMID 35772596)
- [the compound co-treated with RSL3 compound] affects lipid oxidation, in HEK293 Cells (PMID 35772596)
- [[the compound co-treated with RSL3 compound] affects lipid oxidation] which results in increased abundance of Lipid Peroxides, in Kidney Tubules, Proximal, Cell Line, Transformed (PMID 35772596)
- [[the compound co-treated with RSL3 compound] affects lipid oxidation] which results in increased abundance of Lipid Peroxides, in HEK293 Cells (PMID 35772596)
- the compound affects lysosomal membrane organization, in Hep G2 Cells (PMID 33217525)
- the compound affects plasma membrane organization, in Hep G2 Cells (PMID 33217525)
- Acetylcysteine inhibits the reaction [the compound results in increased positive regulation of endoplasmic reticulum stress-induced intrinsic apoptotic signaling pathway], in HCT116 Cells (PMID 25577197)
- BAK1 protein affects the reaction [the compound results in increased positive regulation of endoplasmic reticulum stress-induced intrinsic apoptotic signaling pathway], in HCT116 Cells (PMID 25577197)
- BAX protein affects the reaction [the compound results in increased positive regulation of endoplasmic reticulum stress-induced intrinsic apoptotic signaling pathway], in HCT116 Cells (PMID 25577197)
- the compound results in increased positive regulation of endoplasmic reticulum stress-induced intrinsic apoptotic signaling pathway, in HCT116 Cells (PMID 25577197)
- Acetylcysteine inhibits the reaction [the compound results in increased positive regulation of oxidative stress-induced intrinsic apoptotic signaling pathway], in HCT116 Cells (PMID 25577197)
- BAK1 protein affects the reaction [the compound results in increased positive regulation of oxidative stress-induced intrinsic apoptotic signaling pathway], in HCT116 Cells (PMID 25577197)
- BAX protein affects the reaction [the compound results in increased positive regulation of oxidative stress-induced intrinsic apoptotic signaling pathway], in HCT116 Cells (PMID 25577197)
- the compound results in increased positive regulation of oxidative stress-induced intrinsic apoptotic signaling pathway, in HCT116 Cells (PMID 25577197)
- [NFE2L1 protein affects the susceptibility to the compound] which affects protein ubiquitination, in HEK293 Cells (PMID 35367319)
- the compound results in increased pyroptosis, in Hep G2 Cells (PMID 33217525)
- the compound results in increased reactive oxygen species biosynthetic process, in Hep G2 Cells (PMID 29604266)
- diphenyleneiodonium inhibits the reaction [[the compound affects reactive oxygen species metabolic process] which results in increased abundance of Reactive Oxygen Species], in HEK293 Cells, Intracellular Space (PMID 33577942)
- the compound affects reactive oxygen species metabolic process, in HEK293 Cells, Intracellular Space (PMID 33577942)
- the compound affects reactive oxygen species metabolic process, in Kidney Tubules, Proximal, Cell Line, Transformed (PMID 35772596)
- [the compound affects reactive oxygen species metabolic process] which results in increased abundance of Reactive Oxygen Species, in HEK293 Cells, Intracellular Space (PMID 33577942)
- [the compound affects reactive oxygen species metabolic process] which results in increased abundance of Reactive Oxygen Species, in Kidney Tubules, Proximal, Cell Line, Transformed (PMID 35772596)
- diphenyleneiodonium inhibits the reaction [the compound affects regulation of mitochondrial membrane potential], in HEK293 Cells (PMID 33577942)
- the compound affects regulation of mitochondrial membrane potential, in Hep G2 Cells (PMID 29604266)
- the compound affects regulation of mitochondrial membrane potential, in HEK293 Cells (PMID 33577942)
- the compound results in increased response to endoplasmic reticulum stress, in HCT116 Cells (PMID 25577197)
- diphenyleneiodonium inhibits the reaction [the compound results in decreased superoxide dismutase activity], in HEK293 Cells (PMID 33577942)
- the compound results in decreased superoxide dismutase activity, in HEK293 Cells (PMID 33577942)

Compound: Patulin (MeSH D010365)
